Pathway figure: Mechanism diagram
Paper: Small Nucleolar RNA 71A Promotes Lung Cancer Cell Proliferation, Migration and Invasion via MAPK/ERK Pathway. Guiliang Tang, et al. J Cancer. 2019;10(10):2261-2275. PMC6584411, Figure 7
Automatic matches of the figure's words to Homo sapiens gene names (unchecked): SNORA71A, CDK6, CDK4, CCNE1, CCND1, CDK2, CDH2, MMP2, MMP9

Caption: Mechanism diagram. SNORA71A was located at 20q11.23 and encoded from the third intron of SNHG17 under both endonucleases and exonucleases. In our study, knockdown of SNORA71A decreased the phosphorylation of MEK and ERK1/2. Knockdown of SNORA71A induced G1 phase arrest and suppressed proliferation of both A549 and PC9 cells. In addition, knockdown of SNORA71A decreased MMP2 and MMP9 levels and suppressed EMT, then inhibited cell invasion and migration. Furthermore, knockdown of SNORA71A suppressed xenograft tumor growth in mice.
